mannan-binding lectin-associated serine protease-2
EC 3.4.21.104
Class: Hydrolases > Acting on peptide bonds (peptidases) > Serine endopeptidases
Also called: MASP-2; MASP2; MBP-associated serine protease-2; mannose-binding lectin-associated serine protease-2; p100; mannan-binding lectin-associated serine peptidase 2

[Reaction]
* Selective cleavage after Arg223 in complement component C2 (-Ser-Leu-Gly-Arg!Lys-Ile-Gln-Ile) and after Arg76 in complement component C4 (-Gly-Leu-Gln-Arg!Ala-Leu-Glu-Ile)

[Comment]
* Mannan-binding lectin (MBL) recognizes patterns of neutral carbohydrates, such as mannose and N-acetylglucosamine, on a wide range of microbial surfaces and is able to initiate activation of the lectin pathway of complement [7]. This enzyme displays C_overbar_1s_-like esterolytic activity (cf. EC 3.4.21.42, complement subcomponent C_overbar_1s_). It also cleaves C4 and C2 with efficiencies that are relatively higher than those of EC 3.4.21.42 [3]. Belongs in peptidase family S1A.

[Orthologs]
* mannan-binding lectin serine protease 2 (MASP2, K03993): human MASP2

[History]
* EC 3.4.21.104 created 2005

[References]
* Matsushita M and Fujita T. Activation of the classical complement pathway by mannose-binding protein in association with a novel C1s-like serine protease. J Exp Med 176:1497-502 (1992) PMID:1460414
* Thiel S et al. A second serine protease associated with mannan-binding lectin that activates complement. Nature 386:506-10 (1997) PMID:9087411
* Rossi V et al. Substrate specificities of recombinant mannan-binding lectin-associated serine proteases-1 and -2. J Biol Chem 276:40880-7 (2001) PMID:11527969
* Ambrus G et al. Natural substrates and inhibitors of mannan-binding lectin-associated serine protease-1 and -2: a study on recombinant catalytic fragments. J Immunol 170:1374-82 (2003) PMID:12538697
* Harmat V et al. The structure of MBL-associated serine protease-2 reveals that identical substrate specificities of C1s and MASP-2 are realized through different sets of enzyme-substrate interactions. J Mol Biol 342:1533-46 (2004) PMID:15364579
* Chen CB and Wallis R. Two mechanisms for mannose-binding protein modulation of the activity of its associated serine proteases. J Biol Chem 279:26058-65 (2004) PMID:15060079
* Teillet F et al. The two major oligomeric forms of human mannan-binding lectin: chemical characterization, carbohydrate-binding properties, and interaction with MBL-associated serine proteases. J Immunol 174:2870-7 (2005) PMID:15728497
